Subunit: GIMAP2
Organism: Homo sapiens

Complexes listed under this subunit:
1. GIMAP2 x2 [PDB; PDB:2xtm, PDB:2xto, PDB:3p1j]